A biosynthetic gene cluster
Organism: Streptomyces parvus (NCBI taxon 66428)
Biosynthetic class: PKS; NRPS, Type I; other
Locus: OL310481.1, positions 1-67619. Evidence linking the locus to the compound: Heterologous expression; Knock-out studies
Annotation: completeness unknown, quality questionable.

Genes, in cluster order
- UHH90006.1 (932 aa, - strand): ViR1. predicted role: regulatory
- UHH90007.1 (355 aa, + strand): VicA. predicted role: biosynthetic, additional; domains NTP_transf_3
- UHH90008.1 (322 aa, + strand): VicB. predicted role: biosynthetic, additional; domain order NAD_binding_4
- UHH90009.1 (419 aa, + strand): VicC. predicted role: biosynthetic, additional; domains MGT
- UHH90010.1 (2265 aa, + strand): VicP2. predicted role: biosynthetic; domain order PKS_Docking_Nterm - PKS_KS(Modular-KS) - PKS_AT - PKS_DH - PKS_ER - PKS_KR - ACP - PKS_Docking_Cterm
- UHH90011.1 (3415 aa, + strand): VicP3. predicted role: biosynthetic; domain order PKS_Docking_Nterm - PKS_KS(Modular-KS) - PKS_AT - PKS_DH - PKS_KR - PKS_PP - PKS_KS(Modular-KS) - PKS_AT - PKS_KR - PKS_PP - PKS_Docking_Cterm
- UHH90012.1 (3897 aa, + strand): VicP4. predicted role: biosynthetic; domain order PKS_Docking_Nterm - PKS_KS(Modular-KS) - PKS_AT - PKS_DH - PKS_KR - PKS_PP - PKS_KS(Modular-KS) - PKS_AT - PKS_DH - PKS_KR - ACP - Thioesterase
- UHH90013.1 (236 aa, - strand): VicG. predicted role: biosynthetic, additional
- UHH90014.1 (385 aa, - strand): VicF. predicted role: biosynthetic, additional; domain order Aminotran_1_2
- UHH90015.1 (498 aa, + strand): VicD
- UHH90016.1 (328 aa, + strand): VicE. predicted role: biosynthetic, additional
- UHH90017.1 (167 aa, + strand): VicH
- UHH90018.1 (442 aa, + strand): VicI
- UHH90019.1 (299 aa, + strand): VicJ. predicted role: biosynthetic, additional; domains PF00561, Abhydrolase_6
- UHH90020.1 (322 aa, + strand): VicK. predicted role: biosynthetic, additional; domain order PKS_AT
- UHH90021.1 (82 aa, + strand): VicL. predicted role: biosynthetic, additional; domain order PP-binding
- UHH90022.1 (519 aa, + strand): VicM. predicted role: biosynthetic, additional; domain order AMP-binding
- UHH90023.1 (516 aa, + strand): VicN. predicted role: biosynthetic, additional; domain order AMP-binding
- UHH90024.1 (410 aa, + strand): VicO. predicted role: biosynthetic, additional; domains Orn_DAP_Arg_deC, Orn_Arg_deC_N
- UHH90025.1 (5894 aa, + strand): VicP1. predicted role: biosynthetic; domain order PKS_PP - PKS_KS(Modular-KS) - PKS_AT - PKS_DH - PKS_ER - PKS_KR - PKS_PP - PKS_KS(Modular-KS) - PKS_AT - PKS_DH - PKS_KR - PKS_PP - PKS_KS(Modular-KS) - PKS_AT - PKS_DH - PKS_KR - PKS_PP - PKS_Docking_Cterm

References: PMID 35042332, doi:10.1021/acs.jnatprod.1c01044

This cluster makes vicenistatin (MIBiG BGC0002634).

Compounds
- vicenistatin: SMILES C[C@@H]1[C@H]([C@H](C[C@@H](O1)OC2C/C=C(/C/C(=C/C=C/CCC(CNC(=O)/C=C/C=C/C2C)C)/C)\C)O)NC; database ids npatlas:NPA017222